luteolin + ATP + H2O = luteolin 4'-O-phosphate + AMP + phosphate + 3 H(+)
Rhea reaction RHEA:87911

Left side:
- luteolin [luteolin-7-olate]: CHEBI:57545; formula C15H9O6, charge -1; SMILES O=c1cc(-c2ccc(O)c(O)c2)oc2cc([O-])cc(O)c12
- ATP [ATP(4−)]: CHEBI:30616; formula C10H12N5O13P3, charge -4; SMILES Nc1ncnc2c1ncn2[C@@H]1O[C@H](COP(=O)([O-])OP(=O)([O-])OP(=O)([O-])[O-])[C@@H](O)[C@H]1O
- H2O [water]: CHEBI:15377; formula H2O, charge 0; SMILES O
Right side:
- luteolin 4'-O-phosphate [luteolin 4'-O-phosphate(4-)]: CHEBI:747507; formula C15H7O9P, charge -4
- AMP [adenosine 5'-monophosphate(2−)]: CHEBI:456215; formula C10H12N5O7P, charge -2; SMILES Nc1ncnc2c1ncn2[C@@H]1O[C@H](COP(=O)([O-])[O-])[C@@H](O)[C@H]1O
- phosphate [hydrogenphosphate]: CHEBI:43474; formula HO4P, charge -2; SMILES O=P([O-])([O-])O
- 3 x H(+) [hydron]: CHEBI:15378; formula H, charge 1; SMILES [H+]
Status: approved, chemically balanced.
Cross-references: MetaCyc RXN-25713
Comment: Published in: Hsu, C., Tsai, H.Y., Chen, S.D., Chang, C.F. and Su, N.W. Molecular insights into a promiscuous dikinase catalyzing monophosphorylation of structurally diverse natural polyphenols. ACS Catalysis 15 (2025) 13179–13191. DOI:10.1021/acscatal.5c03147

Literature: PMID:36084586
